Sodium acetate increases the productivity of HEK293 cells expressing the ECD-Her1 protein in batch cultures: experimental results and metabolic flux analysis
Sodium acetate increases the productivity of HEK293 cells expressing the ECD-Her1 protein in batch cultures: experimental results and metabolic flux analysis. Bárbara Ariane Pérez-Fernández, et al. Front Bioeng Biotechnol. 2024;12:1335898. PMC11039900, F5

Metabolic fluxes in glycolysis. Representation of the glycolysis pathway in the exponential phase panel (A) and in the stationary phase panel (B). We represent two values for each metabolic reaction shown, the top value is the flux of the control (0 mM of NaAc) and the bottom value is the flux at 8 mM of NaAc. We used red to represent fluxes that were lower than the control value, green to represent fluxes that were higher, and black to represent fluxes that were equal. The subscript _e corresponds to extracellular metabolites, _m to mitochondrial metabolites, and the rest of the metabolites are found in the cytosol.

Automatic matches of the figure's words to Homo sapiens gene names (unchecked): DUOXA1, ATP8A2, WDTC1, PAEP, PREP, PTPN22, MALL, NFKBIZ, GLUL
